Organism: multiple species (generic pathway)

Steps (the source gives no order; links and order are inferred where one step's product is used by another):

(1) State transition
Inputs: oxaloacetate + glutamate
Outputs: 2-oxoglutarate + aspartate
Catalyst: Aspartate aminotransferase
Next: step 2, step 3

(2) State transition
Inputs: ATP + glutamine + aspartate + H2O
Outputs: asparagine + AMP + glutamate + PPi
Catalyst: Asparagine synthetase
Where:
  Asparagine synthetase: family of Homo sapiens ASNS; Anopheles gambiae 1271572; Arabidopsis thaliana ASN2, ASN3, ASN1; Bacillus subtilis subsp. subtilis str. 168 asnH, asnB; Bos taurus ASNS; Caenorhabditis briggsae A0AAE9FGK5, A0AAE9CXI1; Caenorhabditis elegans asns-2, asns-1; Canis lupus familiaris ASNS; Escherichia coli K-12 asnB; Halobacterium salinarum NRC-1 asnA; Macaca mulatta ASNS; Methanocaldococcus jannaschii DSM 2661 MJ1116, MJ1056; Methanosarcina acetivorans C2A asn; Mus musculus Asns; Mycobacterium tuberculosis H37Rv asnB; Oryza sativa Japonica Group Os06g0265000; Pan troglodytes ASNS; Plasmodium falciparum 3D7 PF3D7_0309500; Rattus norvegicus Asns; Saccharomyces cerevisiae S288C ASN1, ASN2; Schizosaccharomyces pombe 972h- asn1; Streptomyces coelicolor A3(2) SCO0386
Next: step 1

(3) State transition
Inputs: ATP + NH3 + aspartate
Outputs: asparagine + AMP + PPi
Catalyst: Aspartate Asparagine-lyase

Members (1): ASNS

These steps make up the pathway: Asparagine and aspartate biosynthesis
PANTHER Pathway P02730

The biosynthesis of the amino acids aspartate and asparagine critical to protein biosynthesis.
Website=www.biocyc.org/Ecoli/Pathways/
Reference: Biochemistry (text) Voet and Voet